LINC02611 (Homo sapiens): relations recorded in Comparative Toxicogenomics Database

LINC02611 is affected by Aflatoxin B2 alpha [PMID 30157460]; S-(1,2-dichlorovinyl)-L-cysteine [PMID 35811015]; benzo[a]pyrene [PMID 30157460]; gold molecular entity [PMID 34973136]; lipopolysaccharide [PMID 35811015].